Relations of Homo sapiens FN1 in Comparative Toxicogenomics Database, through Pathway Commons
Pathway Commons computed the links between genes from records about chemicals. Many just mean that two genes share a chemical or a treatment in the cited papers.

FN1 catalyses a step that precedes the step catalysed by IL1B [PMID 17395008].
FN1 changes the state of ATP5PF [PMID 15949477, 17395008]; BCL2 [PMID 17136320, 17395008]; BID [PMID 17395008, 19464277, 23660334]; CASP3 [PMID 17395008, 19464277, 23660334, 26884717]; EGFR [PMID 18346929]; IL2 [PMID 17395008, 22429591]; MAPK1 [PMID 3287375, 12068308, 15035987, 15630448, 16364920, 16879721 and 24 more]; MAPK3 [PMID 3287375, 12068308, 15035987, 15630448, 16364920, 16879721 and 24 more]; MMP2 [PMID 11929863, 17395008, 17561096]; PARP1 [PMID 17395008, 24100277]; PRNP [PMID 17395008, 19697239]; PTK2 [PMID 11476890, 12087088, 16124896, 16919435, 17395008, 17888894 and 5 more]; TP53 [PMID 17136320, 17395008, 22886373].
FN1 controls consumption of ethanol [PMID 17395008].
FN1 controls expression of CHUK; EGFR [PMID 18346929]; MAPK8; MAPK9; MMP1; MMP10; MMP13; MMP3; NFKBIA; RELA; TIMP1.
FN1 controls production of reactive oxygen species [PMID 17395008].
FN1 has its expression controlled by ABCB4; ACTA2 [PMID 27477297]; AKR1B1; C3; CXCL12; DDIT3 [PMID 38282657]; DKK1 [PMID 29163160]; ERCC1 [PMID 22228707]; ERCC4 [PMID 22228707]; FOXA1 [PMID 26363213]; FOXP1 [PMID 31494106]; HIF1A [PMID 22648416]; HIPK2 [PMID 28318631]; HMGB1; HPGD [PMID 35817254]; MEG3 [PMID 33547861]; MEG8 [PMID 38282657]; MIR200C [PMID 29113749]; NEDD4L [PMID 35654123]; NFE2L2 [PMID 27477297, 32097614]; NOG [PMID 27188386]; NOTCH1 [PMID 34048126]; PPARG [PMID 15908479]; SIRT1 [PMID 25707573]; SMAD2 [PMID 35543154].
FN1 has its expression controlled by SMAD3 [PMID 24374174, 35543154]; SNAI2 [PMID 33522089]; SNHG3 [PMID 33522089]; TGFB1 [PMID 8135774, 22915474, 26701723, 29113749, 30165855, 30609805 and 1 more]; TGFB2; TGFB3 [PMID 24374174]; THBS1 [PMID 30419666]; TNF; UCHL1 [PMID 33040242].
FN1 has its state changed by ABCG2 [PMID 23896426, 37660740]; AGL [PMID 16320596, 21829520, 24700805, 24802182]; AHR [PMID 8738555, 16320596, 21829520, 24802182]; AKR1C3 [PMID 15086456, 21910479]; AKR7A2 [PMID 15086456, 21910479]; ALB [PMID 11961005, 15086456]; ALOX5 [PMID 10698703, 15086456]; AOC3 [PMID 15086456, 16081681]; APP [PMID 12192006, 15086456, 24276282]; AQP7 [PMID 11972053, 32406909]; AQP9 [PMID 11972053, 19341753, 32406909]; AS3MT [PMID 28537708, 32406909]; ATOX1 [PMID 23896426, 32278528]; ATP7A [PMID 11350187, 14985339, 15086456, 15467011, 15923132, 21336677 and 7 more]; ATP7B [PMID 16549536, 23896426, 24368744, 24522273, 32278528]; CA1 [PMID 23720494, 23896426]; CAT [PMID 7491977, 9825118, 11297530, 11641398, 15086456, 18930813 and 7 more]; CLDN3 [PMID 23053666, 23896426]; CLDN4 [PMID 23053666, 23896426]; CSF2 [PMID 15086456, 37871686]; CTSL [PMID 23968587, 32406909]; CYP1A1 [PMID 15086456, 22086975, 25061110, 25663515]; CYP1A2 [PMID 15086456, 22086975, 25061110, 25663515]; CYP2C9 [PMID 15086456, 25061110]; CYP2D6 [PMID 15086456, 25061110].
FN1 has its state changed by CYP2E1 [PMID 15086456, 25061110]; CYP3A4 [PMID 15086456, 25061110]; CYP4A11 [PMID 15086456, 25061110]; DCXR [PMID 15086456, 28595002]; DEK [PMID 16320596, 21829520, 24802182, 28558019]; EGF [PMID 1502195, 23896426]; ESR1 [PMID 16320596, 21829520, 23896426, 24802182, 31520823, 31689473]; FAM66C [PMID 16320596, 21829520, 24802182, 34418280]; FGF2; FGF21 [PMID 15902306, 16320596, 21829520, 24802182]; FLOT1 [PMID 22669515, 25895662]; FLOT2 [PMID 22669515, 25895662]; G3BP1 [PMID 16320596, 21829520, 24802182, 35945655]; GCLC [PMID 23896426]; GPX1 [PMID 8824885, 15086456]; GSTO1 [PMID 16930657, 32406909]; HNF1B [PMID 16320596, 21829520, 24802182, 32623698]; HSPA1B [PMID 16513158, 23896426]; HTN3 [PMID 15086456, 18975018]; IAPP [PMID 15086456, 23793354]; IFNA1 [PMID 16005709, 23896426]; IFNA13 [PMID 16005709, 23896426]; IFNG [PMID 15086456, 19306086, 23896426, 24518246]; IGF1 [PMID 15086456, 16320596, 21829520, 22843358, 24802182, 29330302]; IL13 [PMID 15086456, 24518246].
FN1 has its state changed by IL1A [PMID 1502195, 9278552, 23896426]; IL1B [PMID 1502195, 10802230, 15086456, 23896426]; IL6 [PMID 16513158, 20471814, 21333594, 23896426]; INS [PMID 3511099, 7956951, 8725009, 8895337, 9589670, 11162573 and 24 more]; KCND2 [PMID 16320596, 21829520, 24802182, 34418280]; LEP [PMID 10965932, 23896426]; LPL [PMID 16320596, 20628023, 21829520, 24802182]; LRAT [PMID 17225872, 18316031]; MAPK14 [PMID 21829520]; MCOLN1 [PMID 20864526, 23896426]; MIR182 [PMID 22045813, 23896426]; MIR183 [PMID 22045813, 23896426]; MIR23B [PMID 16320596, 21829520, 24802182, 34418280]; MIR96 [PMID 22045813, 23896426]; MT1A [PMID 22995156, 23896426]; MT2A [PMID 20303360, 21328412, 23896426]; MTHFR [PMID 23896426, 24583748]; NAT2 [PMID 16320596, 21829520, 24802182]; NBDY [PMID 23720494, 23896426]; NGB [PMID 19154338, 23896426]; NQO1 [PMID 9343371, 15044633, 15086456]; NR0B2 [PMID 16320596, 21829520, 22062806, 24802182]; NR1I2 [PMID 16320596, 21829520, 24204015, 24802182, 26616219]; NUPR1 [PMID 16320596, 16822955, 21829520, 24802182]; PKM [PMID 16320596, 21829520, 22574221, 24802182].
FN1 has its state changed by PNP [PMID 12928150, 19248796, 32406909]; PON2 [PMID 16185677, 16320596, 21829520, 24802182]; POR [PMID 15086456, 20561902, 21215309, 25061110, 27558805, 29058724]; PPARA [PMID 16320596, 20404010, 21829520, 24802182]; PPARG [PMID 16320596, 21829520, 24802182, 32623698]; PPCDC [PMID 23720494, 23896426]; PRDX1 [PMID 15086456]; PRKCD [PMID 15086456, 25523949]; PRNP [PMID 15086456, 17112476]; PSEN1 [PMID 21239495, 23896426]; RBP1 [PMID 16150442, 17225872]; RBP4 [PMID 16320596, 21829520, 24802182, 31228551]; RDH12 [PMID 16269441, 17225872]; RETN [PMID 14671216, 16320596, 21829520, 24802182]; RNASEL [PMID 16320596, 21829520, 24651439, 24802182]; RPE65 [PMID 16150724, 17225872]; SCO1 [PMID 21563821, 23896426]; SCO2 [PMID 21563821, 23345593, 23896426]; SELENBP1 [PMID 23720494, 23896426]; SGK2 [PMID 16320596, 21829520, 24204015, 24802182]; SIRT6 [PMID 15086456, 36356655]; SLC10A1 [PMID 27129696, 32209977]; SLC11A2 [PMID 12388109, 19306086, 22562489, 23896426, 28904291]; SLC22A3 [PMID 17920670, 18076728]; SLC22A6 [PMID 12388633, 16320596].
FN1 has its state changed by SLC22A9 [PMID 12388633, 16320596]; SLC2A1 [PMID 16320596, 21265952, 21829520, 23615963, 24802182]; SLC30A1 [PMID 18615482, 23896426]; SLC30A2 [PMID 17065149, 17126599, 17349999, 19494234, 19496757, 23896426]; SLC30A3 [PMID 17349999, 23896426]; SLC30A5 [PMID 17234632, 23896426]; SLC30A8 [PMID 16984975, 23896426]; SLC31A1 [PMID 23896426, 25594011, 32278528]; SLC31A2 [PMID 23896426, 24522273]; SLC39A1 [PMID 11301334, 12888280, 14525987, 15322118, 17126599, 23896426 and 1 more]; SLC39A14 [PMID 23896426, 28904291]; SLC39A4 [PMID 12801924, 14709598, 15322118, 17126599, 17202136, 23896426]; SLC39A6 [PMID 12839489, 17126599, 18272141, 23896426]; SLC39A8 [PMID 18390834, 22345571, 23896426, 26102734, 34822840]; SLC45A4 [PMID 15086456, 29058724]; SLC47A1 [PMID 23896426, 27871888]; SLC47A2 [PMID 23896426, 27871888]; SLC5A1 [PMID 16320596, 21829520, 23927891, 24802182]; SLC8A1 [PMID 10329968, 23896426]; SLCO1B1 [PMID 16479312, 32406909]; SMIM1 [PMID 23720494, 23896426]; SNCA [PMID 15086456]; SOD1 [PMID 8824885, 15086456]; SOD2 [PMID 10464329, 11297530, 12538496, 15086456, 16162655, 16910777 and 5 more]; STRA6 [PMID 17225872, 18316031].
FN1 has its state changed by TNF [PMID 7532385, 7534305, 7956951, 9374527, 10802230, 12723939 and 11 more]; TRPM7 [PMID 23896426, 30770447, 32080757]; TRPV5 [PMID 23896426, 23968883]; TRPV6 [PMID 21146870, 23896426, 23968883]; VEGFA [PMID 15086456, 31162603]; YWHAZ [PMID 16320596, 21829520, 24802182, 35945655].
FN1 is affected by (+)-catechin [PMID 32830399]; (-)-demecolcine [PMID 23649840]; (R)-amygdalin [PMID 36457260]; (R)-noradrenaline [PMID 11821714]; (R,R,R)-alpha-tocopherol [PMID 9225831]; 17alpha-ethynylestradiol [PMID 15504374]; 17beta-estradiol [PMID 19484750, 19619570, 20226447, 20823114, 30165855, 31614463 and 1 more]; 2,3,7,8-tetrachlorodibenzodioxine [PMID 16083274, 18178546, 19619570, 19770486, 19901195, 19933214 and 6 more]; 2-(2-amino-3-methoxyphenyl)chromen-4-one [PMID 16632126]; 2-naphthylamine [PMID 18247414]; 3,3',4,4',5-pentachlorobiphenyl [PMID 23146750, 23196670]; 3-aminobenzamide [PMID 22228707]; 4,4'-sulfonyldiphenol [PMID 31601247, 34186270]; 4-\{[(5,5,8,8-tetramethyl-5,6,7,8-tetrahydronaphthalen-2-yl)carbonyl]amino\}benzoic acid [PMID 16982809]; 6-propyl-2-thiouracil [PMID 36942326]; 8-Br-cAMP [PMID 22079614]; 9-cis-retinoic acid [PMID 11139446]; Arsenic [PMID 33047385]; Arsenic Trioxide [PMID 17258074, 20458559, 30093655]; Atractylodin [PMID 34152691]; Bisphenol B [PMID 34186270]; CGP 52608 [PMID 28238834]; Calphostin C [PMID 11343241, 15086456]; Copper [PMID 20971185]; DDT [PMID 22902829].
FN1 is affected by Docetaxel [PMID 21803027]; GW 9662 [PMID 15908479]; Glucose [PMID 9225831, 12388107, 14520012, 15086456, 16320596, 16572112 and 17 more]; Glyphosate [PMID 31295307]; Honokiol [PMID 21265825, 32032644]; L-ascorbic acid [PMID 16443354, 27381660]; LY294002 [PMID 33895847]; Lasiocarpine [PMID 30465738]; Mercury [PMID 16823088]; N(alpha)-methyl-L-tryptophan [PMID 31054353]; N-acetyl-L-cysteine [PMID 16632126, 17395008, 22648416]; N-benzyloxycarbonyl-L-leucyl-L-leucyl-L-leucinal [PMID 11594554]; Nicotine [PMID 18247414, 18844224, 33082140]; Piplartine [PMID 35085581]; Radon [PMID 32949624]; Resveratrol [PMID 19228061, 20878097, 23146760, 24802182, 25707573]; Rosiglitazone [PMID 15908479, 16982809, 17148569, 19397913, 21172411, 33082140]; S-(1,2-dichlorovinyl)-L-cysteine [PMID 35811015]; Silver [PMID 22342292]; Sinomenine [PMID 37436133]; Tanshinone I [PMID 32097614]; Tiron [PMID 22648416, 22915474]; Triton X-100 [PMID 25377654]; Trolox [PMID 15086456]; Tungsten carbide [PMID 20105288].
FN1 is affected by U0126 [PMID 16632126, 28137510]; Verapamil [PMID 34217686]; Y-27632 [PMID 30682444]; Zinc deficiency [PMID 16979875]; acetaldehyde [PMID 7945571, 8135774, 8151099, 11343241, 14724836, 33064461]; acetone [PMID 33064461]; aconitic acid; acrolein [PMID 32699268, 32845096]; actinomycin D [PMID 18253093]; afimoxifene [PMID 19901195]; albuterol [PMID 18076728]; all-trans-retinoic acid [PMID 16443354, 17138961, 21934132, 23830798, 24374174, 24977338 and 1 more]; all-trans-retinol [PMID 17225872]; allopurinol [PMID 22648416]; alpha-pinene [PMID 32699268]; aluminium oxide [PMID 19464052]; apigenin [PMID 26408079]; apocynin [PMID 15086456, 16632126]; aripiprazole [PMID 31476115]; aristolochic acid A [PMID 25663515, 33212167]; arsenite(3-) [PMID 32406909]; artesunate [PMID 30551460]; asbestos [PMID 22398240]; atrazine [PMID 24211529]; baicalein [PMID 30201452].
FN1 is affected by beclomethasone [PMID 18076728]; benzo[a]pyrene [PMID 18247414, 19770486, 20064835, 30659931]; bis(2-chloroethyl) sulfide [PMID 9665388, 11428642, 18342354]; bisphenol A [PMID 21786754, 22576693, 25181051, 26363213, 27257137, 30903817 and 8 more]; bisphenol F [PMID 34186270]; bleomycin A2 [PMID 25071917, 26345256, 26817844, 28300665, 35187969, 35267148 and 1 more]; boric acid [PMID 27206737]; bosentan [PMID 12388107]; brucine [PMID 23933019]; bucladesine [PMID 20823114]; butanal [PMID 26079696]; butane [PMID 33064461]; cadmium atom [PMID 29741670, 33040242]; cadmium dichloride [PMID 28341147]; cadmium selenide [PMID 22342292]; carbamazepine [PMID 25979313]; celastrol [PMID 29789558]; chelerythrine [PMID 12388107]; chromium(6+) [PMID 23518002]; chrysin [PMID 26408079]; cisplatin [PMID 20705681, 27392435, 30871063]; cobalt atom [PMID 20105288]; cobalt dichloride [PMID 19376846, 20105288, 26174737]; crocidolite asbestos [PMID 18687144, 23634900]; curcumin [PMID 12388107, 18555241, 22228707].
FN1 is affected by cyclosporin A [PMID 19770486, 20106945, 25562108, 27989131]; deoxynivalenol [PMID 31863870]; desferrioxamine B [PMID 30551460]; dibenziodolium [PMID 15086456, 16632126]; dicrotophos [PMID 28302478]; diethylstilbestrol [PMID 15890375, 36621641]; dimethylarsinous acid [PMID 20886546, 23487506]; diuron [PMID 25152437, 35967413]; dorsomorphin [PMID 27188386]; doxorubicin [PMID 15033991, 26701723, 29064158, 29385562, 29803840, 30588110 and 2 more]; endosulfan [PMID 22677888, 22902829, 32413665]; entinostat [PMID 27188386]; etacrynic acid [PMID 20011538]; ethanol [PMID 15963989, 30319688, 31039417]; flavonol [PMID 27600294]; fluorescein 5-isothiocyanate; folic acid [PMID 29380373, 34619300, 36354958]; formaldehyde [PMID 23649840, 27664576]; formoterol fumarate [PMID 18076728]; fullerene [PMID 22342292]; geldanamycin [PMID 26705709]; gestodene [PMID 15504374]; gingerol [PMID 21829520]; graphene oxide [PMID 33219560, 33219561]; heptachlor [PMID 22902829].
FN1 is affected by hydrogen peroxide [PMID 15086456, 15147944, 16632126, 23022513, 33522089]; hydroquinone [PMID 15452088]; indometacin [PMID 16320596]; irinotecan [PMID 15956246, 18927307]; isoflavones [PMID 16365062]; isopentane [PMID 33064461]; isoprenaline [PMID 11821714]; isotretinoin [PMID 20436886]; isovitexin 8-C-beta-glucoside [PMID 3287375, 16879721, 19242111, 21803027, 22569528]; ivermectin [PMID 32959892]; kaempferol [PMID 26408079]; ketamine [PMID 28331066]; lead(0) [PMID 19921347]; linalool [PMID 19922762]; lipopolysaccharide [PMID 16320596, 28070326, 34152691, 35811015, 35953652]; loliolide [PMID 36707041]; masoprocol [PMID 17395008]; medroxyprogesterone acetate [PMID 1465320, 20823114]; melamine [PMID 22915474]; mercury dibromide [PMID 26272509, 27188386]; methotrexate [PMID 17400583, 21678067]; methyl methanesulfonate [PMID 23649840]; methylmercury chloride [PMID 23179753, 26272509, 27188386, 28001369, 34089799]; monocrotaline [PMID 24947524, 27870162, 36414118, 36942326]; nickel atom.
FN1 is affected by nickel dichloride [PMID 22648416, 30055191]; nickel sulfate [PMID 22648416]; niclosamide [PMID 28318631]; nitrogen dioxide [PMID 33064461]; notoginsenoside R1 [PMID 16632126]; ochratoxin A [PMID 28710020, 30559759, 32617660, 35543154]; olanzapine [PMID 25821032]; ouabain [PMID 28795476]; ozone [PMID 32699268, 32845096]; paclitaxel [PMID 20705681]; paracetamol [PMID 21420995]; paraquat [PMID 25873302, 26345256, 29495171, 30419666, 35817254]; pentane [PMID 33064461]; phenobarbital [PMID 19159669]; phenylephrine [PMID 11821714]; phenylmercury acetate [PMID 26272509, 27188386]; phenytoin [PMID 14741686]; phorbol 13-acetate 12-myristate [PMID 15086456, 16979875, 24211529]; picoxystrobin [PMID 33512557]; potassium dichromate [PMID 23718831]; prazosin [PMID 11821714]; progesterone [PMID 18070364, 20226447, 23018184]; propene [PMID 33064461]; propofol [PMID 35953652]; propranolol [PMID 11821714].
FN1 is affected by pyrrolidine dithiocarbamate [PMID 12388107, 34152691]; quartz [PMID 27381660, 36053221, 36477571, 36868510, 37399107]; quercetin [PMID 15309432, 15573758, 22871832, 25481090, 26408079]; reactive oxygen species [PMID 15086456]; ribonucleotide; ridaforolimus [PMID 32949624]; rotenone [PMID 15086456, 17395008, 17651460, 28374803]; rutin [PMID 26408079]; sevoflurane [PMID 35953652]; silicon dioxide [PMID 25895662, 26345256, 29113749, 30658076, 30698894, 31284023 and 3 more]; sitaxentan [PMID 12388107]; sodium arsenite [PMID 17350061, 18812580, 19590694, 22648416, 25270620, 30191986 and 2 more]; sodium dichromate [PMID 17685462]; sodium dodecyl sulfate [PMID 25377654]; sorafenib [PMID 21360571]; sorbinil [PMID 28137510]; styrene [PMID 33064461]; succimer [PMID 26378955]; sunitinib [PMID 31533062]; tacrolimus hydrate [PMID 29362864]; tamoxifen [PMID 14699072, 20937368]; tert-butyl hydroperoxide [PMID 15963989]; tetrachloromethane [PMID 1465320]; tetraethylenepentamine [PMID 26174737]; tetramethylpyrazine [PMID 27477297].
FN1 is affected by thimerosal [PMID 24942245]; titanium dioxide [PMID 19695317, 22342292, 23557971]; trichostatin A [PMID 15901671, 22228707, 24935251, 26272509, 27188386]; triclosan [PMID 30510588]; troglitazone [PMID 15908479, 17056281, 17199790, 18253093]; valproic acid [PMID 15901671, 23179753, 24383497, 24896083, 24935251, 25979313 and 3 more]; volatile organic compound [PMID 32699268]; xylene [PMID 33064461]; zoledronic acid [PMID 28871336].
FN1 is in a complex with G3BP1; RORA.